MNXR117538: reaction in the MetaNetX namespace

Reaction: UDP (MNXM1102128) + an XLXG xylogulcan (MNXM728076) = UDP-alpha-D-galactose (MNXM1104754) + an XXXG xylogulcan (MNXM741474)
Not balanced or not checked.
Compounds:
- UDP (MNXM1102128; chebi:58223), C9H11N2O12P2, charge -3, SMILES O=C1C=CN([C@@H]2O[C@H](COP(=O)([O-])OP(=O)([O-])[O-])[C@@H](O)[C@H]2O)C(=O)N1
- an XLXG xylogulcan (MNXM728076; metacycM:Xyloglucans-Galactose-2), C44H72O38*2, charge 0, SMILES [*]O[C@@H]1O[C@H](CO)[C@@H](O[C@@H]2O[C@H](CO[C@H]3OC[C@@H](O)[C@H](O)[C@H]3O)[C@@H](O[C@@H]3O[C@H](CO[C@H]4OC[C@@H](O)[C@H](O)[C@H]4O[C@@H]4O[C@H](O)[C@H](O)[C@H](O)[C@H]4O)[C@@H](O[C@@H]4O[C@H](CO[C@H]5OC[C@@H](O)[C@H](O)[C@H]5O)[C@@H](O[*])[C@H](O)[C@H]4O)[C@H](O)[C@H]3O)[C@H](O)[C@H]2O)[C@H](O)[C@H]1O
- UDP-alpha-D-galactose (MNXM1104754; chebi:66914), C15H22N2O17P2, charge -2, SMILES O=C1C=CN([C@@H]2O[C@H](COP(=O)([O-])OP(=O)([O-])O[C@H]3O[C@H](CO)[C@H](O)[C@H](O)[C@H]3O)[C@@H](O)[C@H]2O)C(=O)N1
- an XXXG xylogulcan (MNXM741474; metacycM:Xyloglucans-Xylose), C39H64O33*2, charge 0, SMILES [*]O[C@@H]1O[C@H](CO)[C@@H](O[C@@H]2O[C@H](CO[C@H]3OC[C@@H](O)[C@H](O)[C@H]3O)[C@@H](O[C@@H]3O[C@H](CO[C@H]4OC[C@@H](O)[C@H](O)[C@H]4O)[C@@H](O[C@@H]4O[C@H](CO[C@H]5OC[C@@H](O)[C@H](O)[C@H]5O)[C@@H](O[*])[C@H](O)[C@H]4O)[C@H](O)[C@H]3O)[C@H](O)[C@H]2O)[C@H](O)[C@H]1O

The same reaction in each source database:
- MetaCyc RXN-12416: UDP-alpha-D-galactose + an XXXG xylogulcan => an XLXG xylogulcan + UDP
